Curated chemical-gene interactions, Comparative Toxicogenomics Database
Organism: Bos taurus

The compound affects the metabolism of protein:
- ALB (PMID 11487471)

The compound results in decreased activity of protein:
- GNAS (PMID 15546818)

Interactions in context:
- ALB protein promotes the reaction [the compound results in increased abundance of Malondialdehyde] (PMID 16327069)
- [the compound co-treated with Hydrogen Peroxide] affects the metabolism of ALB protein (PMID 11487471)
- [hexyl 2,5-dichlorophenylphosphoroamidate co-treated with the compound] results in increased hydrolysis of ALB protein (PMID 34022193)
- [the compound co-treated with Hydrogen Peroxide] affects the metabolism of RNASE1 protein (PMID 11487471)

Effects on cell and tissue processes:
- the compound inhibits the reaction [[[Ditiocarb co-treated with 6-anilino-5,8-quinolinedione] results in decreased trans-synaptic signaling by nitric oxide] which results in decreased positive regulation of relaxation of muscle], in Penis, Muscles (PMID 9630350)
- the compound inhibits the reaction [[Ditiocarb co-treated with 6-anilino-5,8-quinolinedione] results in decreased trans-synaptic signaling by nitric oxide], in Penis, Muscles (PMID 9630350)

Compound: Copper Sulfate (MeSH D019327)
